C2a-Proteins (cpd22483) in ModelSEED biochemistry

Synonyms: complement component protein C2a

MetaCyc C2a-Proteins

Formed in:
- C2-Proteins <=> C2a-Proteins + C2b-Proteins (rxn24524, EC 3.4.21.104)
- H2O + C2-Proteins <=> C2a-Proteins + C2b-Proteins (rxn42422)